Peptidoglycan biosynthesis in Campylobacter concisus (strain 13826)

Class: Cell wall biogenesis

Member: D-alanine--D-alanine ligase, gene ddl (Ccon26_10470), UniProt A8Z6L3, EC 6.3.2.4
  2 D-alanine + ATP = D-alanyl-D-alanine + ADP + phosphate + H(+) [RHEA:11224]
  Cofactors: Mg(2+), Mn(2+)
  Location: Cytoplasm
  Evidence for the pathway: by sequence model
Member: Phospho-N-acetylmuramoyl-pentapeptide-transferase, gene mraY (Ccon26_15520), UniProt A8Z6N6, EC 2.7.8.13
  UDP-N-acetyl-alpha-D-muramoyl-L-alanyl-gamma-D-glutamyl-meso-2,6-diaminopimeloyl-D-alanyl-D-alanine + di-trans,octa-cis-undecaprenyl phosphate = di-trans,octa-cis-undecaprenyl diphospho-N-acetyl-alpha-D-muramoyl-L-alanyl-D-glutamyl-meso-2,6-diaminopimeloyl-D-alanyl-D-alanine + UMP [RHEA:28386]
  Cofactors: Mg(2+)
  Location: Cell inner membrane; Multi-pass membrane protein
  Evidence for the pathway: by sequence model
Member: Glutamate racemase, gene murI (Ccon26_09680), UniProt A7ZDH6, EC 5.1.1.3
  L-glutamate = D-glutamate [RHEA:12813]
  Evidence for the pathway: by sequence model
